Plausible biosynthetic pathway of chrysoxanthones
Chrysoxanthones A–C, Three New Xanthone–Chromanone Heterdimers from Sponge-Associated Penicillium chrysogenum HLS111 Treated with Histone Deacetylase Inhibitor. Xin Zhen, et al. Mar Drugs. 2018 Oct;16(10):357. PMC6213349, SF1

Plausible biosynthetic pathway of chrysoxanthones. Note: chiral carbons were marked with the red stars.
